# (2R)-4-(Dimethylsulfaniumyl)-2-hydroxybutanoate
KEGG compound C22316
Also called: DMSHB

[Properties]
  Formula: C6H13O3S
  Exact mass: 165.0585
  Mol weight: 165.23

[Reactions]
  S-Adenosyl-L-methionine + (2R)-2-Hydroxy-4-(methylsulfanyl)butanoate <=> S-Adenosyl-L-homocysteine + (2R)-4-(Dimethylsulfaniumyl)-2-hydroxybutanoate (R12666, EC 2.1.1.373)
  (2R)-4-(Dimethylsulfaniumyl)-2-hydroxybutanoate <=> S,S-Dimethyl-beta-propiothetin (R13447)

[Pathways]
  Sulfur metabolism (map00920)
  Metabolic pathways (map01100)
  Microbial metabolism in diverse environments (map01120)

[Cross-references]
  PubChem: 497619676
